chlorogenic acid biosynthesis II

Organisms with evidence: Arabidopsis thaliana, Petunia x hybrida, Rhodopseudomonas palustris CGA009, Hypericum calycinum, Lithospermum erythrorhizon, Sphingomonas sp. SYK6, Petroselinum crispum, Trifolium pratense, Nicotiana tabacum, Coffea canephora
Source: MetaCyc

Identifier: PWY-6040
Pathway class: Cinnamate Biosynthesis
Expected taxonomic range: Viridiplantae

Reaction steps:
1. 4-coumarate + coenzyme A + ATP => (E)-4-coumaroyl-CoA + AMP + diphosphate (EC 6.2.1.12; 4-COUMARATE--COA-LIGASE-RXN)
   enzyme: 4-coumarate coenzyme A ligase [Arabidopsis thaliana], encoded by 4CL2 (At3g21240), 4CL1 (At1g51680), 4CL3 (At1g65060), 4CL5
   enzyme: 4-coumarate:CoA ligase [Petunia x hybrida], encoded by CNL (I3PB36); located in peroxisome
   enzyme: 4-coumarate-CoA ligase [Rhodopseudomonas palustris], encoded by couB (Q6N8W6); cofactors: Mg2+
   enzyme: 4-coumarate:CoA ligase [Hypericum calycinum], encoded by CNL (J9ZU73); activated by Mg2+, K+; located in peroxisome
   enzyme: 4-coumarate coenzyme A ligase [Lithospermum erythrorhizon], encoded by LE4CL-1 (Q42879); activated by Mg2+ (allosteric); located in cytosol
   enzyme: 4-coumaroyl-CoA synthetase [Sphingomonas sp. SYK6], encoded by ferA (Q8RR27)
   enzyme: 4-coumarate coenzyme A ligase, gene not recorded
   enzyme: 4-coumarate--CoA ligase [Petroselinum crispum], encoded by 4CL2 (P14913); cofactors: Mg2+
   enzyme: 4-coumarate coenzyme A ligase, gene not recorded; cofactors: Mg2+
2. (E)-4-coumaroyl-CoA + shikimate => trans-5-O-(4-coumaroyl)shikimate + coenzyme A (EC 2.3.1.133; 2.3.1.133-RXN)
   enzyme: shikimate O-hydroxycinnamoyltransferase [Trifolium pratense], encoded by HCT1a (B6D7P1)
   enzyme: 4-coumaroyl-CoA:shikimate O-(hydroxycinnamoyl)transferase [Nicotiana tabacum], encoded by HCT (Q8GSM7)
   enzyme: shikimate O-hydroxycinnamoyl transferase [Trifolium pratense], encoded by HCT1b (B6DQK4)
   enzyme: 4-coumaroyl-CoA:shikimate O-(hydroxycinnamoyl)transferase [Coffea canephora], encoded by HCT (A4ZKI0)
   enzyme: 4-coumaroyl-CoA:shikimate O-(hydroxycinnamoyl)transferase, gene not recorded (protein hydroxycinnamoyl-CoA: shikimate/quinate hydroxycinnamoyltransferase)
   enzyme: 4-coumaroyl-CoA:shikimate O-(hydroxycinnamoyl)transferase [Arabidopsis thaliana], encoded by At5g48930
3. trans-5-O-(4-coumaroyl)shikimate + a reduced [NADPH-hemoprotein reductase] + oxygen => 5-O-caffeoylshikimate + an oxidized [NADPH-hemoprotein reductase] + H2O (EC 1.14.14.96; RXN-2581)
   enzyme: 4-coumaroylshikimate,NADPH:oxygen oxidoreductase (3-hydroxylating) [Arabidopsis thaliana], encoded by CYP98A3 (At2g40890); located in endoplasmic reticulum
   enzyme: p-coumaroyl ester 3'-hydroxylase [Coffea canephora], encoded by CYP98A36 (Q2Q094)
   enzyme: 5-O-(4-coumaroyl)-D-quinate/shikimate 3'-hydroxylase, gene not recorded
   enzyme: p-coumaroyl ester3'-hydroxylase [Coffea canephora], encoded by CYP98A35 (Q2Q093)
4. (E)-4-coumaroyl-CoA + L-quinate => trans-5-O-(4-coumaroyl)-D-quinate + coenzyme A (EC 2.3.1.133; RXN-2601)
   enzyme: 4-coumaroyl-CoA:quinate O-(hydroxycinnamoyl)transferase, gene not recorded (protein hydroxycinnamoyl-CoA: shikimate/quinate hydroxycinnamoyltransferase)
   enzyme: hydroxycinnamoyl-CoA quinate hydroxycinnamoyltransferase [Coffea canephora], encoded by HQT (A4ZKM4)
   enzyme: 4-coumaroyl-CoA:quinate O-(hydroxycinnamoyl)transferase [Nicotiana tabacum], encoded by HCT (Q8GSM7)
   enzyme: 4-coumaroyl-CoA:quinate O-(hydroxycinnamoyl)transferase [Arabidopsis thaliana], encoded by At5g48930
   follows step 1
5. trans-5-O-(4-coumaroyl)-D-quinate + oxygen + a reduced [NADPH-hemoprotein reductase] => trans-5-O-caffeoyl-D-quinate + H2O + an oxidized [NADPH-hemoprotein reductase] (EC 1.14.14.96; 1.14.13.36-RXN)
   enzyme: p-coumaroyl quinate/shikimate 3'-hydroxylase [Coffea canephora], encoded by C3H1 (A4ZKM5)
   enzyme: 5-O-(4-coumaroyl)-D-quinate/shikimate 3'-hydroxylase, gene not recorded
   enzyme: trans-5-O-(4-coumaroyl)-D-quinate,NADPH:oxygen oxidoreductase (3-hydroxylating) [Arabidopsis thaliana], encoded by CYP98A3 (At2g40890); located in endoplasmic reticulum
   enzyme: p-coumaroyl ester 3'-hydroxylase [Coffea canephora], encoded by CYP98A35 (Q2Q093)

Genes (17): 4CL2, CNL, couB, 4CL1, LE4CL-1, ferA, 4CL3, 4CL5, HCT1a, HCT, HCT1b, At5g48930, CYP98A3, CYP98A36, CYP98A35, HQT, C3H1
